Reaction: an (R)-2-haloacid + H2O = Halide + (R)-2-Hydroxyacid
Not balanced or not checked.

The same reaction in each source database:
- ModelSEED: H2O + (R)-2-Haloacid = H+ + Halide + (R)-2-Hydroxyacid

Names: (R)-2-haloacid dehalogenase (configuration-retaining); R07310; 2-haloacid dehalogenase (configuration-retaining)
EC numbers: 3.8.1.11 (2-haloacid dehalogenase (configuration-retaining))
Source identifiers: ModelSEED rxn07233
MetaNetX MNXR151904
